Pathway figure: Host-Intrinsic Interferon Status in Infection and Immunity
Paper: Host-Intrinsic Interferon Status in Infection and Immunity. Beiyun C Liu, et al. Trends Mol Med. 2018 Aug;24(8):658-668. PMC6084451, F1
Candidate Homo sapiens genes, from OCR of the figure and alias matching: MAVS, IRF3, GTS, IRF9, STAT1, STAT2
Candidate Mus musculus genes, from OCR of the figure and alias matching: Mavs, Irf3, Ifna, Br, Irf9, Stat1, Stat2

Caption: In vivo, multiple triggers exist to stimulate low levels of IFN signaling, thereby generating a cell- intrinsic IFN activation status during homeostasis. The microbiota of the organism acts as an endogenous IFN trigger, presumably through activation of TLRs 3 and 4 -both signal through TRIF to activate IRF3 for IFN induction. Intracellular Pattern Recognition pathways can also receive signals from self-derived DNA, RNA, and stress signals. Undigested DNA from lysosomes, mitochondrial DNA (mDNA) exposed during mitochondrial turnover, and damaged DNA from the nucleus can all activate the cytosolic DNA sensing pathway cGAS/STING to induce IFN via IRF3 activity. Under conditions of cellular stress, reactivation of endogenous retroelements can generate RNA species to activate the cytosolic RNA sensing pathway RIG- I/MAVS. Reactive oxygen species (ROS) from stressed mitochondria can furthermore trigger MAVS signaling in the absence of viral ligands. MAVS activation results in IRF3 transcription of Ifn genes. IRF3 is thus a central player in the endogenous production of IFN during homeostasis.Post IFN production, the cytokine binds to dimeric IFNAR receptors on the cell surface in an autocrine or paracrine manner, activating transcription factors STAT1/STAT2/IRF9 to initiate transcription of ISGs. Constitutive IFN signaling thus generates a baseline IFN signature in the cell, referred to in the diagram as “Constitutive Isg-ome”, amongst which are components within the IFNAR signaling pathway including STAT1, STAT2, and IRF9. Understanding which genes/proteins are present within the “Constitutive Isg-ome” will significantly aid our understanding of the mechanism behind rapid cellular responses to stress and infection.
